ACBP1
Organism: Arabidopsis thaliana
Protein name: Acyl-CoA-binding domain-containing protein 1

Receptors in cell-cell communication lists:
PDLP8 (Plasmodesmata-located protein 8): listed by PlantPhoneDB; from STRING
PLDALPHA1 (Phospholipase D alpha 1): listed by PlantPhoneDB; from STRING; from BIOGRID
RAP2.12: listed by PlantPhoneDB; from STRING; from IntAct